TFIIF
Type: complex
Organism: Homo sapiens
Identifier: SIGNOR-C394
Members: GTF2F2, GTF2F1

Curated causal relations that act on it:
1. GTF2B (Transcription initiation factor IIB) up-regulates the activity of TFIIF (complex) by relocalization.
  Evidence (PMID 27096372; Homo sapiens): Our structures suggest that a primary function of TFIID during PIC assembly is the proper positioning of TBP on the upstream promoter, which ultimately determines the placement of Pol II relative to the TSS. The structures presented here offer a structural framework for understanding the complex mechanism underlying TFIID function, shedding new light into the overlapping roles of TFIID as both a coactivator and a general platform for PIC assembly in the coordination of transcription initiation.
2. GTF2F1 (General transcription factor IIF subunit 1) is a component of TFIIF (complex).
  Evidence (PMID 18218714; in vitro): Human general transcription factor IIF (TFIIF), a component of the transcription pre-initiation complex (PIC) associated with RNA polymerase II (Pol II), was characterized by size-exclusion chromatography (SEC), electrospray ionization mass spectrometry (ESI-MS), and chemical cross-linking. Recombinant TFIIF, composed of an equimolar ratio of alpha and beta subunits, was bacterially expressed, purified to homogeneity, and found to have a transcription activity similar to a natural one in the human in vitro transcription system.
3. GTF2F2 (General transcription factor IIF subunit 2) is a component of TFIIF (complex).
  Evidence (PMID 18218714; in vitro): Human general transcription factor IIF (TFIIF), a component of the transcription pre-initiation complex (PIC) associated with RNA polymerase II (Pol II), was characterized by size-exclusion chromatography (SEC), electrospray ionization mass spectrometry (ESI-MS), and chemical cross-linking. Recombinant TFIIF, composed of an equimolar ratio of alpha and beta subunits, was bacterially expressed, purified to homogeneity, and found to have a transcription activity similar to a natural one in the human in vitro transcription system.